Organism: Gloeobacter violaceus (strain ATCC 29082 / PCC 7421)

Member: Lipoprotein signal peptidase, gene lspA (glr0072), UniProt Q7NPI3, EC 3.4.23.36
  Release of signal peptides from bacterial membrane prolipoproteins. Hydrolyzes -Xaa-Yaa-Zaa-|-(S,diacylglyceryl)Cys-, in which Xaa is hydrophobic (preferably Leu), and Yaa (Ala or Ser) and Zaa (Gly or Ala) have small, neutral side chains.
  Location: Cell inner membrane; Multi-pass membrane protein
  Evidence for the pathway: by sequence model

Pathway: lipoprotein biosynthesis (signal peptide cleavage) (protein modification) in Gloeobacter violaceus (strain ATCC 29082 / PCC 7421).
